potassium large conductance calcium-activated channel auxiliary gamma subunit LRRC55
KEGG ortholog K28884
Symbol: LRRC55

Genes in model organisms
* Homo sapiens (human): LRRC55
